hoxa3a (ZFIN:ZDB-GENE-000823-3)
GO-CAM causal activity model. Organism: Danio rerio.

Annotated activities:
- hoxa3a has DNA binding [PMID 17708765]
- hoxa3a acts causally upstream of or within not parathyroid gland development [PMID 20498049]
- hoxa3a acts causally upstream of or within not thymus development [PMID 20498049]